Pathway figure: Pathways for C18 PUFA conversion to C20–22 PUFA synthesis
Paper: Omega-3 fatty acid supplementation and cardiovascular disease. Donald B. Jump, et al. J Lipid Res. 2012 Dec;53(12):2525-2545. PMC3494243, Fig. 2
Possible Homo sapiens genes, matched automatically to the figure's text: FADS2, FADS1, ELOVL5

Caption: Pathways for C18 PUFA conversion to C20–22 PUFA synthesis. The pathway illustrates the conversion of the essential fatty acid ALA (18:3, ω 3) to the end product DHA (22:6, ω 3). The enzymes involved in this pathway include two fatty acid desaturases (FADS1 and FADS2), two fatty acid elongases (Elovl2 and Elovl5), and peroxisomal β -oxidation (p- β Ox). Nonesterified fatty acids are converted to fatty acyl-CoAs by fatty acyl CoA synthetases; the fatty acids progress through the pathway as fatty acyl CoAs. Humans and rodents ingesting essential fatty acid-sufficient diets accumulate DHA in blood and tissues. Sources of dietary ω 3 PUFA [ALA, SDA (18:4, ω 3), EPA (20:5, ω 3), and DHA] include plants, fish, yeast, and algae. Details of the pathway are presented in the text.
